# glycolate and glyoxylate degradation

Organism: Pseudomonas aeruginosa PAO1
Source: PAMDB

## Proteins
Malate synthase G (glcB, PA0482); Ureidoglycolate hydrolase (allA, PA1514)

## Metabolites
L-Malic acid; Adenosine diphosphate; Coenzyme A; NADH; Carbon dioxide; Water; Urea; Ammonium; Tartronate semialdehyde; Hydrogen Ion; Adenosine triphosphate; 3-Phosphoglyceric acid; NAD; Glycolic acid; Glyoxylic acid; (S)-Ureidoglycolic acid; Glyceric acid; Acetyl-CoA; Allantoic acid